MNXR198616: Dihydroxy-acid dehydratase (2,3-dihydroxy-3-methylpentanoate)

Reaction: (2R,3R)-2,3-dihydroxy-3-methylpentanoate = 3-methyl-2-oxopentanoate + H2O
Mass and charge balanced.
Compounds:
- (2R,3R)-2,3-dihydroxy-3-methylpentanoate (MNXM1202; chebi:49258), C6H11O4, charge -1, SMILES CC[C@@](C)(O)[C@@H](O)C(=O)[O-]
- 3-methyl-2-oxopentanoate (MNXM1363844; chebi:28654), C6H9O3, charge -1, SMILES CCC(C)C(=O)C(=O)[O-]
- H2O (WATER; mnx:WATER), H2O, charge 0, SMILES [H]O[H]
EC numbers: 4.2.1.9 (dihydroxy-acid dehydratase)

The same reaction in each source database:
- BiGG DHAD2 (Dihydroxy-acid dehydratase (2,3-dihydroxy-3-methylpentanoate)): (S)-3-Methyl-2-oxopentanoate + H2O H2O = (R)-2,3-Dihydroxy-3-methylpentanoate
- BiGG DHAD2m (Dihydroxy acid dehydratase 2 3 dihydroxy 3 methylpentanoate mitochondrial): (S)-3-Methyl-2-oxopentanoate + H2O H2O = (R)-2,3-Dihydroxy-3-methylpentanoate
- BiGG DHADh (Dihydroxy-acid dehydratase, chloroplast): (S)-3-Methyl-2-oxopentanoate + H2O H2O = (R)-2,3-Dihydroxy-3-methylpentanoate
